Curated chemical-gene interactions, Comparative Toxicogenomics Database
Organism: organism not stated

Interactions in context:
- [the compound binds to Copper] which results in increased degradation of APP protein modified form (PMID 17680773)
- [the compound binds to Zinc] which results in increased degradation of APP protein modified form (PMID 17680773)

Compound: bathocuproine (MeSH C002478)
